LPS lipid A biosynthesis in Exiguobacterium artemiae (strain DSM 17290 / CCUG 55495 / CIP 109462 / JCM 13490 / 255-15) (Exiguobacterium sibiricum)

Class: Bacterial outer membrane biogenesis

Member: Bifunctional protein GlmU, gene glmU (Exig_0041), UniProt B1YGP5, EC 2.7.7.23, 2.3.1.157
  alpha-D-glucosamine 1-phosphate + acetyl-CoA = N-acetyl-alpha-D-glucosamine 1-phosphate + CoA + H(+) [RHEA:13725]
  N-acetyl-alpha-D-glucosamine 1-phosphate + UTP + H(+) = UDP-N-acetyl-alpha-D-glucosamine + diphosphate [RHEA:13509]
  Cofactors: Mg(2+)
  Location: Cytoplasm
  Evidence for the pathway: by sequence model
